ADK1 (SGD:S000002634)
Organism: Saccharomyces cerevisiae S288C
Type: Gene Ontology causal activity model

Annotated activities:
- ADK1 has AMP kinase activity [PMID 18433446]
- ADK1 acts in ADP biosynthetic process [PMID 2848829]
- ADK1 acts in nucleotide metabolic process [PMID 2850178]
- ADK1 acts in DNA replication initiation [PMID 20980819]
Other statements:
- ADK1 (located in cytoplasm) [PMID 2850178]
- ADK1 (located in mitochondrial intermembrane space) [PMID 2850178]
- ADK1 (located in mitochondrion) [PMID 24769239]